GRM7
Organism: Homo sapiens
Protein name: Metabotropic glutamate receptor 7

Ligands in cell-cell communication lists:
1. CCL27 (C-C motif chemokine 27): listed by CellTalkDB, LIANA consensus, LRdb, NicheNet v1, NicheNet v2, OmniPath ligrecextra; predicted; PMID 32196115
2. CCL28 (C-C motif chemokine 28): listed by CellTalkDB, LIANA consensus, LRdb, NicheNet v1, NicheNet v2, OmniPath ligrecextra; predicted; PMID 32196115
3. CXCL16 (C-X-C motif chemokine 16): listed by CellTalkDB, LIANA consensus, LRdb, NicheNet v1, NicheNet v2, OmniPath ligrecextra; predicted; PMID 32196115
4. CXCL3 (C-X-C motif chemokine 3): listed by CellTalkDB, LIANA consensus, LRdb, NicheNet v1, NicheNet v2, OmniPath ligrecextra; predicted; PMID 32196115
5. CXCL5 (C-X-C motif chemokine 5): listed by CellTalkDB, LIANA consensus, LRdb, NicheNet v1, NicheNet v2, OmniPath ligrecextra; predicted; PMID 32196115
6. INSL5 (Insulin-like peptide INSL5): listed by CellTalkDB, LIANA consensus, LRdb, NicheNet v1, NicheNet v2, OmniPath ligrecextra; predicted; PMID 32196115
7. PENK (Proenkephalin-A): listed by CellTalkDB, LIANA consensus, LRdb, NicheNet v1, NicheNet v2, OmniPath ligrecextra; predicted; PMID 32196115
8. PPBP (Platelet basic protein): listed by CellTalkDB, LIANA consensus, LRdb, NicheNet v1, NicheNet v2, OmniPath ligrecextra; predicted; PMID 32196115
9. PPY (Pancreatic polypeptide prohormone): listed by CellTalkDB, LIANA consensus, LRdb, NicheNet v1, NicheNet v2, OmniPath ligrecextra; predicted; PMID 32196115
10. SAA1 (Serum amyloid A-1 protein): listed by CellTalkDB, LIANA consensus, LRdb, NicheNet v1, NicheNet v2, OmniPath ligrecextra; predicted; PMID 32196115
11. AGT (Angiotensinogen): listed by CellTalkDB, LIANA consensus, LRdb, NicheNet v1, OmniPath ligrecextra; predicted; PMID 32196115
12. APLN (Apelin): listed by CellTalkDB, LIANA consensus, LRdb, NicheNet v1, NicheNet v2; predicted; PMID 32196115
13. C5 (Complement C5): listed by CellTalkDB, LIANA consensus, LRdb, NicheNet v1, OmniPath ligrecextra; predicted; PMID 32196115
14. CALM1 (Calmodulin-1): listed by CellTalkDB, LIANA consensus, LRdb, OmniPath ligrecextra, iTALK; inhibition; PMID 12021391, 11953448, 15494036, 10488094
15. CALM3 (Calmodulin-3): listed by CellTalkDB, LIANA consensus, LRdb, OmniPath ligrecextra, iTALK; inhibition; PMID 32196115, 12021391, 11953448, 10488094
16. CCL19 (C-C motif chemokine 19): listed by CellTalkDB, LIANA consensus, LRdb, NicheNet v1, OmniPath ligrecextra; predicted; PMID 32196115
17. CCL20 (C-C motif chemokine 20): listed by CellTalkDB, LIANA consensus, LRdb, NicheNet v1, OmniPath ligrecextra; predicted; PMID 32196115
18. CCL21 (C-C motif chemokine 21): listed by CellTalkDB, LIANA consensus, LRdb, NicheNet v1, OmniPath ligrecextra; predicted; PMID 32196115
19. CCL25 (C-C motif chemokine 25): listed by CellTalkDB, LIANA consensus, LRdb, NicheNet v1, OmniPath ligrecextra; predicted; PMID 32196115
20. CCL5 (C-C motif chemokine 5): listed by CellTalkDB, LIANA consensus, LRdb, NicheNet v1, OmniPath ligrecextra; predicted; PMID 32196115
21. CORT (Cortistatin): listed by CellTalkDB, LIANA consensus, LRdb, NicheNet v1, OmniPath ligrecextra; predicted; PMID 32196115
22. CXCL10 (C-X-C motif chemokine 10): listed by CellTalkDB, LIANA consensus, LRdb, NicheNet v1, OmniPath ligrecextra; predicted; PMID 32196115
23. CXCL11 (C-X-C motif chemokine 11): listed by CellTalkDB, LIANA consensus, LRdb, NicheNet v1, OmniPath ligrecextra; predicted; PMID 32196115
24. CXCL12 (Stromal cell-derived factor 1): listed by CellTalkDB, LIANA consensus, LRdb, NicheNet v1, OmniPath ligrecextra; predicted; PMID 32196115
25. CXCL13 (C-X-C motif chemokine 13): listed by CellTalkDB, LIANA consensus, LRdb, NicheNet v1, OmniPath ligrecextra; predicted; PMID 32196115
26. CXCL2 (C-X-C motif chemokine 2): listed by CellTalkDB, LIANA consensus, LRdb, NicheNet v1, OmniPath ligrecextra; predicted; PMID 32196115
27. CXCL6 (C-X-C motif chemokine 6): listed by CellTalkDB, LIANA consensus, LRdb, NicheNet v1, OmniPath ligrecextra; predicted; PMID 32196115
28. CXCL9 (C-X-C motif chemokine 9): listed by CellTalkDB, LIANA consensus, LRdb, NicheNet v1, OmniPath ligrecextra; predicted; PMID 32196115
29. GAL (Galanin peptides): listed by CellTalkDB, LIANA consensus, LRdb, NicheNet v1, OmniPath ligrecextra; predicted; PMID 32196115
30. NMS (Neuromedin-S): listed by CellTalkDB, LIANA consensus, LRdb, NicheNet v2, OmniPath ligrecextra; PMID 32196115
31. NPB (Neuropeptide B): listed by CellTalkDB, LIANA consensus, LRdb, NicheNet v2, OmniPath ligrecextra; PMID 32196115
32. NPW (Neuropeptide W): listed by CellTalkDB, LIANA consensus, LRdb, NicheNet v2, OmniPath ligrecextra; PMID 32196115
33. NPY (Pro-neuropeptide Y): listed by CellTalkDB, LIANA consensus, LRdb, NicheNet v1, OmniPath ligrecextra; predicted; PMID 32196115
34. PDYN (Proenkephalin-B): listed by CellTalkDB, LIANA consensus, LRdb, NicheNet v1, OmniPath ligrecextra; predicted; PMID 32196115
35. PF4 (Platelet factor 4): listed by CellTalkDB, LIANA consensus, LRdb, NicheNet v1, OmniPath ligrecextra; predicted; PMID 32196115
36. PMCH (Pro-MCH): listed by CellTalkDB, LIANA consensus, LRdb, NicheNet v1, OmniPath ligrecextra; predicted; PMID 32196115
37. PNOC (Prepronociceptin): listed by CellTalkDB, LIANA consensus, LRdb, NicheNet v1, OmniPath ligrecextra; predicted; PMID 32196115
38. POMC (Pro-opiomelanocortin): listed by CellTalkDB, LIANA consensus, LRdb, NicheNet v1, OmniPath ligrecextra; predicted; PMID 32196115
39. PYY (Peptide YY): listed by CellTalkDB, LIANA consensus, LRdb, NicheNet v1, OmniPath ligrecextra; predicted; PMID 32196115
40. RLN3 (Relaxin-3): listed by CellTalkDB, LIANA consensus, LRdb, NicheNet v1, OmniPath ligrecextra; predicted; PMID 32196115
41. SST (Somatostatin): listed by CellTalkDB, LIANA consensus, LRdb, NicheNet v1, OmniPath ligrecextra; predicted; PMID 32196115
42. ANXA1 (Annexin A1): listed by CellTalkDB, LIANA consensus, LRdb, OmniPath ligrecextra; PMID 32196115
43. C3 (Complement C3): listed by CellTalkDB, LIANA consensus, LRdb, OmniPath ligrecextra; PMID 32196115
44. CALM2 (Calmodulin-2): listed by CellTalkDB, LRdb, OmniPath ligrecextra, iTALK; inhibition; PMID 20363328, 12021391, 11953448, 10488094
45. CCL16 (C-C motif chemokine 16): listed by CellTalkDB, LIANA consensus, LRdb, OmniPath ligrecextra; PMID 32196115
46. CXCL1 (Growth-regulated alpha protein): listed by CellTalkDB, LIANA consensus, LRdb, OmniPath ligrecextra; PMID 32196115
47. CXCL8 (Interleukin-8): listed by CellTalkDB, LIANA consensus, LRdb, OmniPath ligrecextra; PMID 32196115
48. HEBP1 (Heme-binding protein 1): listed by CellTalkDB, LIANA consensus, LRdb, OmniPath ligrecextra; PMID 32196115
49. KNG1 (Kininogen-1): listed by CellTalkDB, LIANA consensus, LRdb, OmniPath ligrecextra; PMID 32196115
50. NMU (Neuromedin-U): listed by CellTalkDB, LIANA consensus, LRdb, OmniPath ligrecextra; PMID 32196115
51. APP (Amyloid-beta precursor protein): listed by CellTalkDB, LRdb, OmniPath ligrecextra; PMID 32196115
52. CCL23 (C-C motif chemokine 23): listed by LRdb, OmniPath ligrecextra
53. L-Glutamic acid: listed by MEBOCOST, MetaLinksDB; metabolite receptor; metabolite activation; metabolite binding; score 966; PMID 22138407
54. MT-RNR2 (Humanin): listed by LRdb, OmniPath ligrecextra
55. FCTD: listed by Pavlicev 2017
56. FLNA (Filamin-A): listed by Cellinker (via LIANA)
57. GLS (Glutaminase kidney isoform, mitochondrial): listed by Pavlicev 2017
58. GLS+SLC17A6: listed by OmniPath ligrecextra; PMID 24155668, 14612154
59. GLS+SLC17A7: listed by OmniPath ligrecextra; PMID 24155668, 14612154
60. GLS+SLC17A8: listed by OmniPath ligrecextra; PMID 24155668, 14612154
61. GLS+SLC1A1: listed by OmniPath ligrecextra; PMID 24155668, 14612154
62. GLS+SLC1A2: listed by OmniPath ligrecextra; PMID 24155668, 14612154
63. GLS+SLC1A3: listed by OmniPath ligrecextra; PMID 24155668, 14612154
64. GLS+SLC1A6: listed by OmniPath ligrecextra; PMID 24155668, 14612154
65. GLS+SLC1A7: listed by OmniPath ligrecextra; PMID 24155668, 14612154
66. GLS2 (Glutaminase liver isoform, mitochondrial): listed by Pavlicev 2017
67. GLS2+SLC17A6: listed by OmniPath ligrecextra; PMID 24155668, 14612154
68. GLS2+SLC17A7: listed by OmniPath ligrecextra; PMID 24155668, 14612154
69. GLS2+SLC17A8: listed by OmniPath ligrecextra; PMID 24155668, 14612154
70. GLS2+SLC1A1: listed by OmniPath ligrecextra; PMID 24155668, 14612154
71. GLS2+SLC1A2: listed by OmniPath ligrecextra; PMID 24155668, 14612154
72. GLS2+SLC1A3: listed by OmniPath ligrecextra; PMID 24155668, 14612154
73. GLS2+SLC1A6: listed by OmniPath ligrecextra; PMID 24155668, 14612154
74. GLS2+SLC1A7: listed by OmniPath ligrecextra; PMID 24155668, 14612154
75. GLUD1 (Glutamate dehydrogenase 1, mitochondrial): listed by Pavlicev 2017
76. GLUD2 (Glutamate dehydrogenase 2, mitochondrial): listed by Pavlicev 2017
77. GNB1 (Guanine nucleotide-binding protein G(I)/G(S)/G(T) subunit beta-1): listed by Cellinker (via LIANA)
78. Glu (made or released through GLS+SLC17A6+SLC17A7+SLC17A8): listed by NeuronChatDB; Neurotransmitter
79. Glutamate (made or released through SLC17A6+GLS): listed by CellPhoneDB v5; Signaling by Glutamate; ligand-receptor
80. Glutamate (made or released through SLC17A6+GLS2): listed by CellPhoneDB v5; Signaling by Glutamate; ligand-receptor
81. Glutamate (made or released through SLC17A7+GLS): listed by CellPhoneDB v5; Signaling by Glutamate; ligand-receptor
82. Glutamate (made or released through SLC17A7+GLS2): listed by CellPhoneDB v5; Signaling by Glutamate; ligand-receptor
83. Glutamate (made or released through SLC17A8+GLS): listed by CellPhoneDB v5; Signaling by Glutamate; ligand-receptor
84. Glutamate (made or released through SLC17A8+GLS2): listed by CellPhoneDB v5; Signaling by Glutamate; ligand-receptor
85. Glutamate (made or released through SLC1A1+GLS): listed by CellPhoneDB v5; Signaling by Glutamate; ligand-receptor
86. Glutamate (made or released through SLC1A1+GLS2): listed by CellPhoneDB v5; Signaling by Glutamate; ligand-receptor
87. Glutamate (made or released through SLC1A2+GLS): listed by CellPhoneDB v5; Signaling by Glutamate; ligand-receptor
88. Glutamate (made or released through SLC1A2+GLS2): listed by CellPhoneDB v5; Signaling by Glutamate; ligand-receptor
89. Glutamate (made or released through SLC1A3+GLS): listed by CellPhoneDB v5; Signaling by Glutamate; ligand-receptor
90. Glutamate (made or released through SLC1A3+GLS2): listed by CellPhoneDB v5; Signaling by Glutamate; ligand-receptor
91. Glutamate (made or released through SLC1A6+GLS): listed by CellPhoneDB v5; Signaling by Glutamate; ligand-receptor
92. Glutamate (made or released through SLC1A6+GLS2): listed by CellPhoneDB v5; Signaling by Glutamate; ligand-receptor
93. Glutamate (made or released through SLC1A7+GLS): listed by CellPhoneDB v5; Signaling by Glutamate; ligand-receptor
94. Glutamate (made or released through SLC1A7+GLS2): listed by CellPhoneDB v5; Signaling by Glutamate; ligand-receptor
95. L-Aspartic acid: listed by MetaLinksDB; metabolite activation; score 800
96. L-trans-alpha-Amino-2-carboxycyclopropaneacetic acid: listed by MetaLinksDB; metabolite binding; score 823; score 873
97. Phosphoserine: listed by MEBOCOST; metabolite receptor
98. SLC17A6+GLS: listed by CellChatDB v2; Glutamate signalling; non-protein signaling; PMID 24155668, 14612154
99. SLC17A6+GLS2: listed by CellChatDB v2; Glutamate signalling; non-protein signaling; PMID 24155668, 14612154
100. SLC17A7+GLS: listed by CellChatDB v2; Glutamate signalling; non-protein signaling; PMID 24155668, 14612154
101. SLC17A7+GLS2: listed by CellChatDB v2; Glutamate signalling; non-protein signaling; PMID 24155668, 14612154
102. SLC17A8+GLS: listed by CellChatDB v2; Glutamate signalling; non-protein signaling; PMID 24155668, 14612154
103. SLC17A8+GLS2: listed by CellChatDB v2; Glutamate signalling; non-protein signaling; PMID 24155668, 14612154
104. SLC1A1+GLS: listed by CellChatDB v2; Glutamate signalling; non-protein signaling; PMID 24155668, 14612154
105. SLC1A1+GLS2: listed by CellChatDB v2; Glutamate signalling; non-protein signaling; PMID 24155668, 14612154
106. SLC1A2+GLS: listed by CellChatDB v2; Glutamate signalling; non-protein signaling; PMID 24155668, 14612154
107. SLC1A2+GLS2: listed by CellChatDB v2; Glutamate signalling; non-protein signaling; PMID 24155668, 14612154
108. SLC1A3+GLS: listed by CellChatDB v2; Glutamate signalling; non-protein signaling; PMID 24155668, 14612154
109. SLC1A3+GLS2: listed by CellChatDB v2; Glutamate signalling; non-protein signaling; PMID 24155668, 14612154
110. SLC1A6+GLS: listed by CellChatDB v2; Glutamate signalling; non-protein signaling; PMID 24155668, 14612154
111. SLC1A6+GLS2: listed by CellChatDB v2; Glutamate signalling; non-protein signaling; PMID 24155668, 14612154
112. SLC1A7+GLS: listed by CellChatDB v2; Glutamate signalling; non-protein signaling; PMID 24155668, 14612154
113. SLC1A7+GLS2: listed by CellChatDB v2; Glutamate signalling; non-protein signaling; PMID 24155668, 14612154